Category: 7TM D - Olfactory
Organism: Homo sapiens
Source: HPMR, subsubclass

Members (119):
OR10A4, OR10A5, OR10A7, OR10AD1, OR10G8, OR10G9, OR10H1, OR10H2, OR10H3, OR10H4, OR10J1, OR10J5, OR10Q1, OR10S1, OR10T2, OR10X1, OR10Z1, OR11A1, OR11H6, OR12D2, OR12D3, OR13C3, OR13C4, OR13C5, OR13C9, OR14A16, OR14C36, OR14L1, OR1A1, OR1A2, OR1D2, OR1D4, OR1E1, OR1E2, OR1F1, OR1F2P, OR1G1, OR1I1, OR1L8, OR1M1, OR1S1, OR1S2, OR2A4, OR2AG1, OR2AP1, OR2B11, OR2B2, OR2C1, OR2C3, OR2D2
OR2D3, OR2F1, OR2H1, OR2H2, OR2M5, OR2S2, OR2T10, OR2T12, OR2T34, OR2T4, OR2W1, OR2Y1, OR3A1, OR3A3, OR4C12, OR4D2, OR4F3, OR4K14, OR4L1, OR4S1, OR4S2, OR4X2, OR51A7, OR51B2, OR51B4, OR51E2, OR51F1, OR51L1, OR51S1, OR52A1, OR52B2, OR52R1, OR52W1, OR52Z1P, OR56B4, OR5A2, OR5AR1, OR5B21, OR5D18, OR5I1, OR5L1, OR5M3, OR5M8, OR5P2, OR5P3, OR5T2, OR5V1, OR6A2, OR6C6, OR6K6
OR6N1, OR6P1, OR6Q1, OR6T1, OR7A17, OR7A5, OR7C2, OR7D2, OR7D4, OR8B12, OR8B4, OR8B8, OR8H1, OR8I2, OR8K3, OR8K5, OR8U3, OR9G4, OR9I1